MKRN2
Type: protein
Organism: Homo sapiens
Identifier: Q9H000
Protein name: E3 ubiquitin-protein ligase makorin-2

Curated causal relations that act on it:
1. Ub:E2 (complex: E2 conjugating enzyme, Ubiquitin) up-regulates the activity of MKRN2 by ubiquitination.
  Evidence (PMID 34199813; Homo sapiens): The ubiquitination process is mediated sequentially by three classes of enzymes consisting of a Ub-activating enzyme E1, a Ub-conjugating enzyme E2, and a Ub ligase E3. Ub is first activated by E1 in an adenosine 5′-triphosphate (ATP)-dependent manner t